Organism: Homo sapiens
Source: DisGeNet, disease

Members (8):
CTCF, DCAF7, EZH2, KANSL1, NRAS, RAD21, STAG2, TP53

Category: Leukemia, Megakaryoblastic, of Down Syndrome